MNXR184666: oryzalexin D synthase

Reaction: ent-sandaracopimaradien-3beta-ol (MNXM145668) + Reduced flavin (MNXM728242) + O2 (MNXM735438) = oryzalexin D (MNXM146211) + Flavin (MNXM729101) + H2O (WATER)
Not balanced or not checked.
Compounds:
- ent-sandaracopimaradien-3beta-ol (MNXM145668; chebi:78255), C20H32O, charge 0, SMILES C=C[C@@]1(C)C=C2CC[C@@H]3C(C)(C)[C@H](O)CC[C@@]3(C)[C@@H]2CC1
- Reduced flavin (MNXM728242; seedM:cpd21035), C12H11N4O2*, charge 0, SMILES [*]N1C2=CC(C)=C(C)C=C2NC2C(=O)NC(=O)N=C21
- O2 (MNXM735438; chebi:15379), O2, charge 0, SMILES O=O
- oryzalexin D (MNXM146211; chebi:78256), C20H32O2, charge 0, SMILES C=C[C@@]1(C)C=C2[C@@H](CC1)[C@]1(C)CC[C@@H](O)C(C)(C)[C@H]1C[C@@H]2O
- Flavin (MNXM729101; seedM:cpd11630), C12H9N4O2*, charge 0, SMILES [*]N1C2=CC(C)=C(C)C=C2N=C2C(=O)NC(=O)N=C21
- H2O (WATER; mnx:WATER), H2O, charge 0, SMILES [H]O[H]
EC numbers: 1.14.14.123 (oryzalexin D synthase)

The same reaction in each source database:
- ModelSEED rxn42546: O2 + Reduced flavin + 3alpha-hydroxy-ent-sandaracopimardiene = H2O + H+ + Flavin + oryzalexin D
